Organism: Xenopus laevis (African clawed frog)

Sub-pathway: AMP from IMP
Step 1 of 2: Adenylosuccinate synthetase isozyme 1 A, gene adss1-a, UniProt Q561L1, EC 6.3.4.4
  IMP + L-aspartate + GTP = N(6)-(1,2-dicarboxyethyl)-AMP + GDP + phosphate + 2 H(+) [RHEA:15753]
  Cofactors: Mg(2+)
  Location: Cytoplasm
  Evidence for the pathway: by sequence model
Step 1 of 2: Adenylosuccinate synthetase isozyme 1 B, gene adss1-b, UniProt Q68F20, EC 6.3.4.4
  IMP + L-aspartate + GTP = N(6)-(1,2-dicarboxyethyl)-AMP + GDP + phosphate + 2 H(+) [RHEA:15753]
  Cofactors: Mg(2+)
  Location: Cytoplasm
  Function: Component of the purine nucleotide cycle (PNC), which interconverts IMP and AMP to regulate the nucleotide levels in various tissues, and which contributes to glycolysis and ammoniagenesis. Catalyzes the first committed step in the biosynthesis of AMP from IMP.
  Evidence for the pathway: by sequence model
Step 1 of 2: Adenylosuccinate synthetase isozyme 2, gene adss2, UniProt Q7ZY87, EC 6.3.4.4
  IMP + L-aspartate + GTP = N(6)-(1,2-dicarboxyethyl)-AMP + GDP + phosphate + 2 H(+) [RHEA:15753]
  Cofactors: Mg(2+)
  Regulation: Inhibited competitively by AMP and IMP and non-competitively by fructose 1,6-bisphosphate.
  Location: Cytoplasm. Mitochondrion
  Function: Plays an important role in the de novo pathway and in the salvage pathway of purine nucleotide biosynthesis. Catalyzes the first committed step in the biosynthesis of AMP from IMP.
  Evidence for the pathway: by sequence model

Pathway: AMP biosynthesis via de novo pathway (purine metabolism) in Xenopus laevis (African clawed frog).
